MNXR130265: butyrate--acetoacetate CoA-transferase

Reaction: acetoacetyl-CoA (MNXM1103802) + 2-hydroxypentanoate (MNXM14267) = 2-Hydroxypentanoyl-CoA (MNXM165951) + acetoacetate (MNXM729595)
Not balanced or not checked.
Compounds:
- acetoacetyl-CoA (MNXM1103802; chebi:57286), C25H36N7O18P3S, charge -4, SMILES CC(=O)CC(=O)SCCNC(=O)CCNC(=O)[C@H](O)C(C)(C)COP(=O)([O-])OP(=O)([O-])OC[C@H]1O[C@@H](N2C=NC3=C2N=CN=C3N)[C@H](O)[C@@H]1OP(=O)([O-])[O-]
- 2-hydroxypentanoate (MNXM14267; chebi:60630), C5H9O3, charge -1, SMILES CCCC(O)C(=O)[O-]
- 2-Hydroxypentanoyl-CoA (MNXM165951; sabiorkM:26224)
- acetoacetate (MNXM729595; chebi:13705), C4H5O3, charge -1, SMILES CC(=O)CC(=O)[O-]
EC numbers: 2.8.3.9 (butyrate--acetoacetate CoA-transferase)

The same reaction in each source database:
- SABIO-RK 11114: Acetoacetyl-CoA + 2-Hydroxyvalerate = Acetoacetate + 2-Hydroxypentanoyl-CoA
